Pathway figure: Phosphorylation of the Translation Initiation Factor eIF2A Increases BACE1 Levels and Promotes Amyloidogenesis
Paper: Phosphorylation of the Translation Initiation Factor eIF2α Increases BACE1 Levels and Promotes Amyloidogenesis. Tracy O’Connor, et al. Neuron. 2008 Dec 26;60(6):988-1009. PMC2667382, F8
Candidate Homo sapiens genes, from OCR of the figure and alias matching: ELF2, EIF2A, BACE1
Candidate Mus musculus genes, from OCR of the figure and alias matching: Elf2, Eif2a, Bace1

Caption: (A) eIF2α phosphorylation determines the concentration of ternary complex and consequently the rate of translation initiation. Under normal or post-stress conditions (left), levels of phosphorylated eIF2α are kept at low levels in the cell due to expression of regulatory subunits of the phosphatase PP1 (GADD34 and CReP), which complex with PP1 and direct PP1 phosphatase activity to eIF2α. The drug salubrinal is a selective inhibitor of the PP1 complex and prevents dephosphorylation of eIF2α-P (). eIF2B, which catalyzes the exchange of GDP for GTP on the γ subunit of eIF2, freely binds to and dissociates from unphosphorylated eIF2α in the eIF2 complex. In its GTP form, eIF2 assembles into a ternary complex along with methionine-charged tRNA (eIF2 GTP Met-tRNAi). The ternary complex binds to the 40S ribosomal subunit to form the 43S preinitiation complex, which is then capable of initiating translation at an AUG sequence of the appropriate context on an mRNA transcript. Recognition of the start codon catalyzes GTP to GDP on eIF2, which is then released from the 40S subunit for another cycle of translation initiation. When eIF2α-P levels are low, ternary complex concentration is high and normal mRNA transcripts with short 5’ UTRs are translated with high efficiency. However, transcripts like BACE1 with long, uORF-containing, secondary structure-rich 5’UTRs are inefficiently translated. Under stress conditions (right), eIF2α is phosphorylated by one of four different kinases in response to various stimuli. In this case, eIF2B does not readily dissociate from phosphorylated eIF2α in the eIF2α complex, inhibiting the exchange of GDP for GTP on the γ-subunit of eIF2 and effectively reducing the concentration of ternary complex. In this case, the translation of normal mRNA transcripts is inhibited, while transcripts with long, uORF-containing, structured 5’UTRs are paradoxically translated with increased efficiency (de-repression). (B) Model for eIF2α phosphorylation-dependent de-repression of BACE1 mRNA translation, based on yeast GCN4 mRNA translational regulation (). The BACE1 5’ UTR is 453 nucleotides long, has three uORFs (numbered boxes), and has predicted stable secondary structure with a free energy of -215.3 kcal/mol (). uORF2 has been shown to be the major uORF that inhibits BACE1 mRNA translation under normal conditions (; ). A stable stem-loop structure (indicated by the hair-pin) is predicted downstream of uORF 2 (). The AUGs of the three ORFs are in favorable contexts, and reports indicate that they are translated (De Pietri Tonelli et al., 2004; ; ). In our model, ribosomes would bind to the BACE1 mRNA cap, scan down the 5’ UTR, and initiate translation first at uORF1. After translation of uORF1 is terminated and the 60S subunits dissociate, a proportion of 40S subunits remain attached and continue to scan along the BACE1 mRNA 5’ UTR. Under normal conditions, levels of phosphorylated eIF2α are low (left) and ternary complex concentrations are high. In this case, 40S subunits are efficiently reloaded with ternary complexes, 43S preinitiation complexes are rapidly formed, and translation reinitiation occurs at uORF2. A rare proline codon at the 3’ end of uORF2 (boxed P; ) and downstream stable secondary structure () increase dissociation of ribosomes from the BACE1 mRNA, reducing the proportion of 40S subunits that scan through the BACE1 mRNA 5’ UTR and reach the authentic BACE1 start codon for reinitiation. As a consequence, translation of the BACE1 ORF is inefficient under normal conditions. In contrast, under cellular stress conditions, phosphorylated eIF2α levels are high (right) and ternary complex concentrations are low. Translation initiation is still predicted to occur first at uORF1. Following termination of uORF1 translation, a proportion of 40S subunits remain attached and continue scanning the 5’ UTR, as in low eIF2α-P conditions. However, when eIF2α-P is high, decreased ternary complex availability causes the 40S subunit to spend more time scanning before becoming reloaded to form the 43S preinitiation complex. As a result, a higher proportion of 40S subunits scan through uORF2-3 and reach the authentic BACE1 AUG to reinitiate translation at the BACE1 ORF. Thus, BACE1 mRNA translation is more efficient under stress conditions than normal. (C) Common risk factors for Alzheimer’s disease such as age, high cholesterol, cardiovascular disease, traumatic brain injury, and ApoE4 genotype may lead to a state of impaired energy metabolism in the brain. Reduced energy availability activates the eIF2α-P stress-response pathway in neurons. Phosphorylation of eIF2α augments the translation of specific stress response proteins such as BACE1. Increased production of these stress-response proteins presumably enhances the ability of neurons to survive under low-energy conditions. However, if the stress persists, eIF2α phosphorylation and BACE1 levels remain chronically elevated, leading to increased Aβ production. Even a small increase in Aβ generation may have a significant impact on amyloid accumulation over the many years apparently required for AD development. Elevated Aβ levels may, in turn, cause neuronal dysfunction and stress, feeding back and further activating the eIF2α-P stress-response pathway. Over time, and in combination with other exacerbating factors such as impaired Aβ clearance/degradation, Aβ begins to accumulate in the brain and plaques form. Aβ accumulation may trigger downstream pathology, (e.g., tau hyperphosphorylation), ultimately leading to neurodegeneration associated with sporadic Alzheimer’s disease. (UPR = unfolded protein response).
